EME1: innate immunity interactions
Curated in InnateDB. Organism: Homo sapiens.

- APP interacts with EME1 (physical association). protein array, PMID 21832049
- EME1 interacts with CREB1 (physical association; EME1 dna). chromatin immunoprecipitation array, lymphocyte, chronic myeloid leukemia cell line, PMID 18160048
- LYL1 interacts with EME1 (physical association; EME1 dna). chromatin immunoprecipitation array, lymphocyte, chronic myeloid leukemia cell line, PMID 18160048